CHMP2B (chromatin modifying protein 2B)
Signalling relations curated in SPIKE. Organism: Homo sapiens.

Interacts with: USP8 [PMID 19302785]; USP54 [PMID 19302785]; TRAF2 (IP) [PMID 16189514, 16713569]; ATP5F1C (IP) [PMID 16169070]; VHL (Y2H) [PMID 17145710]